Pentobarbital
organism not stated, Comparative Toxicogenomics Database, MeSH D010424

Interactions in context:
- CCK protein alternative form results in increased susceptibility to Pentobarbital (PMID 6281507)
- TRH protein inhibits the reaction [CCK protein alternative form results in increased susceptibility to Pentobarbital] (PMID 6281507)
- methylatropine inhibits the reaction [TRH protein results in decreased susceptibility to Pentobarbital] (PMID 6778968)
- TRH protein results in decreased susceptibility to Pentobarbital (PMID 6281507, 6778968)
